Pathway: L-threonine biosynthesis
Organism: Vibrio cholerae serotype O1 (strain ATCC 39315 / El Tor Inaba N16961)

Class: Amino-acid biosynthesis

Sub-pathway: L-threonine from L-aspartate
Step 2 of 5: Aspartate-semialdehyde dehydrogenase 1, gene asd1 (VC_2036), UniProt Q9KQG2, EC 1.2.1.11
  L-aspartate 4-semialdehyde + phosphate + NADP(+) = 4-phospho-L-aspartate + NADPH + H(+) [RHEA:24284] PMID:12071715
  Regulation: Inhibited by S-methyl-L-cysteine sulfoxide in vitro, via the formation of a covalently bound cysteine at the active site Cys-134.
  Evidence for the pathway: by sequence model
Step 2 of 5: Aspartate-semialdehyde dehydrogenase 2, gene asd2 (VC_2107), UniProt P23247, EC 1.2.1.11
  L-aspartate 4-semialdehyde + phosphate + NADP(+) = 4-phospho-L-aspartate + NADPH + H(+) [RHEA:24284] PMID:12071715
  Function: Catalyzes the NADPH-dependent formation of L-aspartate-semialdehyde (L-ASA) by the reductive dephosphorylation of L-aspartyl-4-phosphate.
  Evidence for the pathway: by sequence model
Step 4 of 5: Homoserine kinase, gene thrB (VC_2363), UniProt Q9KPK4, EC 2.7.1.39
  L-homoserine + ATP = O-phospho-L-homoserine + ADP + H(+) [RHEA:13985]
  Location: Cytoplasm
  Function: Catalyzes the ATP-dependent phosphorylation of L-homoserine to L-homoserine phosphate.
  Evidence for the pathway: by sequence model
